# TBX22 (T-box transcription factor 22)

Organism: Homo sapiens
Source: OmniPath curated transcription factor targets

Targets, with the resources that list them (2):
- DLX5 (distal-less homeobox 5): CollecTRI, SIGNOR; PMID 20033915
- MSX2 (msh homeobox 2): CollecTRI, SIGNOR; PMID 20033915
